A compound

Properties:
  Formula: C9H12
  Exact mass: 120.0939
  Mol weight: 120.1916

Name of this compound: 1,2,3-Trimethylbenzene
KEGG compound C14518
Also called: Hemimellitene

Cross-references:
  CAS: 526-73-8
  PubChem: 17395518
  ChEBI: 34037
  NIKKAJI: J1.582B
